Complex: CREBBP-SMAD3-SMAD4 heteropentamer
Species: Homo sapiens
Database: CORUM
Description: The results suggest that Ski negatively regulates TGF-beta signaling by replacing CBP in R-Smad complexes.
Synonyms: CREBBP-SMAD3-SMAD4 pentameric complex
Functions: regulation of DNA-templated transcription; transforming growth factor beta receptor signaling pathway; regulation of RNA biosynthetic process
Cell line: in vitro
Purification: molecular sieving
Reference: PMID 17283070

Subunits (3):
- CREBBP (CREB binding lysine acetyltransferase): CREB-binding protein; 2 copies
- SMAD3 (SMAD family member 3): Mothers against decapentaplegic homolog 3; 2 copies
- SMAD4 (SMAD family member 4): Mothers against decapentaplegic homolog 4; 1 copies
